CST6 (cystatin E/M)
Signalling relations curated in SPIKE. Organism: Homo sapiens.

Interacts with: PINX1 (IP) [PMID 17353931]; HLA-B (IP) [PMID 17353931]; EPB41 (IP) [PMID 17353931]